# Uncharacterized protein YdcJ (ydcJ, b1423, UniProt P76097)

Organism: Escherichia coli K-12 MG1655
EC: 1.13.11.93